Polyprenyl phosphate (cpd11804) in ModelSEED biochemistry

formula C15H24O4PR, charge -2, mass 233.0; SMILES *C/C(C)=C\CC/C(C)=C\CC/C(C)=C/COP(=O)([O-])[O-]

KEGG C01048; MetaCyc POLYPRENYL-PHOSPHATE

Consumed in:
- UDP-glucose + H+ + Polyprenyl phosphate <=> UDP + Polyprenylphosphate-glucose (rxn06338, EC 2.4.1.78)
- H+ + Polyprenyl phosphate + UDP-GLUCOSE <=> UDP + Polyprenylphosphate-glucose (rxn17614, EC 2.4.1.78)